Reaction catalysed:
- a catechol + S-adenosyl-L-methionine = a guaiacol + S-adenosyl-L-homocysteine + H(+)
Rhea reactions: a catechol + S-adenosyl-L-methionine = a guaiacol + S-adenosyl-L-homocysteine + H(+) (RHEA:17877)
Cofactors recorded on its proteins: Mg(2+) (11), a divalent metal cation (1)

Swiss-Prot proteins (19 in 13 organisms):
- Bos taurus (Bovine): COMT (A7MBI7)
- Danio rerio (Zebrafish) (Brachydanio rerio): comta (F4ZGF2), comtb (A4IG53), tomt (A0A193KX02)
- Equus caballus (Horse): COMT (Q5H879)
- Homo sapiens (Human): COMT (P21964), TOMT (Q8WZ04)
- Macaca mulatta (Rhesus macaque): TOMT (B6CZ46)
- Mus musculus (Mouse): Comt (O88587), Tomt (A1Y9I9)
- Mycobacterium tuberculosis (strain ATCC 25618 / H37Rv): Rv0187 (O07431)
- Niastella koreensis (strain DSM 17620 / KACC 11465 / NBRC 106392 / GR20-10): Niako_0425 (G8T6H8)
- Pan troglodytes (Chimpanzee): TOMT (P86243)
- Propithecus coquereli (Coquerel's sifaka) (Propithecus verreauxi coquereli): TOMT (B6CZ56)
- Rattus norvegicus (Rat): Comt (P22734), Tomt (B6CZ62)
- Schizosaccharomyces pombe (strain 972 / ATCC 24843) (Fission yeast): SPBC119.03 (O42898), SPBPB21E7.04c (Q8NKC1)
- Sus scrofa (Pig): COMT (Q99028)

This is EC 2.1.1.6, catechol O-methyltransferase.
Class: Transferases (EC 2.-.-.-) > Transferring one-carbon groups (EC 2.1.-.-) > Methyltransferases (EC 2.1.1.-)
Comments:
- The mammalian enzymes act more rapidly on catecholamines such as adrenaline or noradrenaline than on catechols.
